MNXR145388: L-amino acid ligase (ala-asn)

Reaction: L-alanine (MNXM1105732) + L-asparagine (MNXM1107821) + ATP (MNXM3) = ADP (MNXM40333) + Ala-Asn (MNXM729194) + phosphate (MNXM9)
Not balanced or not checked.

The same reaction in each source database:
- ModelSEED rxn09929 (L-amino acid ligase (ala-asn); LAAL39): ATP + L-Alanine + L-Asparagine = ADP + Phosphate + H+ + Ala-Asn
